Aliphatic-Nitriles (cpd22329) in ModelSEED biochemistry

formula CNR, charge 0; SMILES *C#N

MetaCyc Aliphatic-Nitriles

Formed in:
- Aliphatic-Aldoximes <=> H2O + H+ + Aliphatic-Nitriles (rxn18963, EC 4.99.1.5)
- Amide <=> H2O + Aliphatic-Nitriles (rxn48255)
Consumed in:
- 2 H2O + H+ + Aliphatic-Nitriles <=> NH3 + Carboxylates (rxn18181, EC 3.5.5.7)